MlaO, Hydroxylation (MITE MITE0000220; uniprot UPI00019B3450, genpept ACO94495.1)

Cofactors: Heme
P450 monooxygenase hydroxylating polyene macrolide scaffold

Reaction 1: hydroxylation. Hydroxylation of polyene macrolide scaffold to yield ML-449 in Streptomyces isolate MP39-85
  CCCC=CC=CCC1CC=CC=C(C)C=CC=CC(O)CC=C(C)C=CC=CC(=O)N1 => CCCC=CC=CCC1CC=CC=C(C)C=CC=CC(O)C(O)C=C(C)C=CC=CC(=O)N1 (Hydroxylation of polyene macrolide precursor of ML-449)
  reaction SMARTS: [#6:1]1(-[#6:25]-[#6:26]=[#6:27]-[#6:28]=[#6:29]-[#6:30]-[#6:31]-[#6:32])-[#6:24]-[#6:23]=[#6:22]-[#6:21]=[#6:19](-[#6:20])-[#6:18]=[#6:17]-[#6:16]=[#6:15]-[#6:13](-[#8:14])-[#6:12]-[#6:11]=[#6:9](-[#6:10])-[#6:8]=[#6:7]-[#6:6]=[#6:5]-[#6:3](=[#8:4])-[#7:2]-1>>[#6:1]1(-[#6:25]-[#6:26]=[#6:27]-[#6:28]=[#6:29]-[#6:30]-[#6:31]-[#6:32])-[#6:24]-[#6:23]=[#6:22]-[#6:21]=[#6:19](-[#6:20])-[#6:18]=[#6:17]-[#6:16]=[#6:15]-[#6:13](-[#8:14])-[#6:12](-[#8])-[#6:11]=[#6:9](-[#6:10])-[#6:8]=[#6:7]-[#6:6]=[#6:5]-[#6:3](=[#8:4])-[#7:2]-1
  evidence: Inference from genomic data and chemical structure; doi:10.1128/AEM.00744-09

References: doi:10.1128/AEM.00744-09